1-O-(1Z)-alkenyl-2-hexadecanoyl-sn-glycero-3-phosphoethanolamine (cpd40852) in ModelSEED biochemistry

formula C23H45NO7PR, charge 0; SMILES */C=C\OC[C@H](COP(=O)([O-])OCC[NH3+])OC(=O)CCCCCCCCCCCCCCC

Synonyms: 1-O-(1Z)-alkenyl-2-hexadecanoyl-sn-glycero-3-phosphoethanolamine zwitterion; 1-O-(1Z)-alkenyl-2-hexadecanoyl-sn-phosphatidylethanolamine zwitterion; 1-O-(Z)-alk-1-enyl-2-hexadecanoyl-sn-glycero-3-phosphoethanolamine zwitterion

ChEBI 77303

Formed in:
- Palmitoyl-CoA + 1-Alkenylglycerophosphoethanolamine <=> CoA + 1-O-(1Z)-alkenyl-2-hexadecanoyl-sn-glycero-3-phosphoethanolamine (rxn50718)
- 1-Palmitoylglycerophosphocholine + 1-Alkenylglycerophosphoethanolamine <=> Glycerophosphocholine + 1-O-(1Z)-alkenyl-2-hexadecanoyl-sn-glycero-3-phosphoethanolamine (rxn55531)